Reaction: ADP + 5alpha-cholesta-7,24-dien-3beta-ol + NADPH = NADP(+) + lathosterol
Not balanced or not checked.
Compounds:
- ADP (MNXM40333; chebi:456216), C10H12N5O10P2, charge -3, SMILES NC1=NC=NC2=C1N=CN2[C@@H]1O[C@H](COP(=O)([O-])OP(=O)([O-])[O-])[C@@H](O)[C@H]1O
- 5alpha-cholesta-7,24-dien-3beta-ol (MNXM730468; chebi:16290), C27H44O, charge 0, SMILES CC(C)=CCC[C@@H](C)[C@H]1CC[C@H]2C3=CC[C@H]4C[C@@H](O)CC[C@]4(C)[C@H]3CC[C@]12C
- NADPH (MNXM738702; chebi:57783), C21H26N7O17P3, charge -4, SMILES NC(=O)C1=CN([C@@H]2O[C@H](COP(=O)([O-])OP(=O)([O-])OC[C@H]3O[C@@H](N4C=NC5=C4N=CN=C5N)[C@H](OP(=O)([O-])[O-])[C@@H]3O)[C@@H](O)[C@H]2O)C=CC1
- NADP(+) (MNXM5; chebi:58349), C21H25N7O17P3, charge -3, SMILES NC(=O)C1=CC=C[N+]([C@@H]2O[C@H](COP(=O)([O-])OP(=O)([O-])OC[C@H]3O[C@@H](N4C=NC5=C4N=CN=C5N)[C@H](OP(=O)([O-])[O-])[C@@H]3O)[C@@H](O)[C@H]2O)=C1
- lathosterol (MNXM810; chebi:17168), C27H46O, charge 0, SMILES CC(C)CCC[C@@H](C)[C@H]1CC[C@H]2C3=CC[C@H]4C[C@@H](O)CC[C@]4(C)[C@H]3CC[C@]12C

The same reaction in each source database:
- ModelSEED: NADP + Lathosterol = NADPH + ADP + 5alpha-Cholesta-7,24-dien-3beta-ol

Names: lanosterol D24-reductase; R05703_c; Delta(24)-sterol reductase
EC numbers: 1.3.1.72 (Delta(24)-sterol reductase)
Source identifiers: ModelSEED rxn31710
MetaNetX MNXR180016
